Drug group: Nicotinic cholinergic receptor agonist
KEGG drug group DG01532

## Class
  Cardiovascular agent

## Members
  Acetylcholine
  C01996  Acetylcholine
  D00999  Acetylcholine chloride (JP18/USP/INN)  <JP/US>
